A human gene variant entry

## Variations
  mutations; OmimVar: 190182

## Networks
  TGFB signaling (nt06507)

## Diseases
  Loeys-Dietz syndrome (H00800)
  Familial thoracic aortic aneurysm and dissection (H00801)

The variant described above: TGFBR2 mutation
KEGG variant 7048v3, Homo sapiens
Type: Loss of function
Gene: TGFBR2  TGF-beta receptor type-2 isoform B precursor

## References
  Harradine KA and Akhurst RJ. Mutations of TGFbeta signaling molecules in human disease. Ann Med 38:403-14 (2006) doi:10.1080/07853890600919911
